# MFS transporter, MCT family, solute carrier family 16 (monocarboxylic acid transporters), member 8
KEGG ortholog K08185
Symbol: SLC16A8

[Functional classification]
  KEGG Orthology (KO) > Brite Hierarchies > Protein families: signaling and cellular processes > Transporters
  Transporters > Solute carrier family (SLC) > SLC16: Monocarboxylate transporter
  Transporters > Major facilitator superfamily (MFS) > Organic acid transporters > Monocarboxylate transporter (MCT) family

[Genes in model organisms]
  Homo sapiens (human): SLC16A8
  Mus musculus (house mouse): Slc16a8
  Rattus norvegicus (rat): Slc16a8
  Danio rerio (zebrafish): slc16a8

[Cross-references]
  TC: 2.A.1.13

[References]
  Halestrap AP. The SLC16 gene family - structure, role and regulation in health and disease. Mol Aspects Med 34:337-49 (2013) doi:10.1016/j.mam.2012.05.003
